MNXR162680: reaction in the MetaNetX namespace

Reaction: S-lactoyl-glutathione + H2O = (R)-lactate + glutathione
Not balanced or not checked.
Compounds:
- S-lactoyl-glutathione (MNXM1093266; biggM:lacgth)
- H2O (WATER; mnx:WATER), H2O, charge 0, SMILES [H]O[H]
- (R)-lactate (MNXM1371362; chebi:16004), C3H5O3, charge -1, SMILES C[C@@H](O)C(=O)[O-]
- glutathione (MNXM490899; chebi:57925), C10H16N3O6S, charge -1, SMILES [NH3+][C@@H](CCC(=O)N[C@@H](CS)C(=O)NCC(=O)[O-])C(=O)[O-]

The same reaction in each source database:
- BiGG SLGH: Reduced glutathione + 2 H+ + D-Lactate = H2O H2O + S-lactoyl-glutathione
